Pathway figure: NRF2/KEAP1 signaling pathway in the basal state and under oxidative stress
Paper: Delivery strategies to improve the pharmacological efficacy of NRF2 modulators: a review. Zerrin Sezgin Bayindir, et al. RSC Med Chem. 2025 Aug 22;16(10). PMC12409670, F1
Text mining of the figure suggests these Homo sapiens genes: KEAP1, CUL3, NQO1
